Kinetic measurements of one enzymatic reaction
Homo sapiens: cytosol alanyl aminopeptidase (EC 3.4.11.14).
  - forward direction; pH 7.5, 37 °C; kcat/Km(Ala-4-methylcoumaryl-7-amide) 2.69e+10 M^-1 s^-1, Km(Ala-4-methylcoumaryl-7-amide) 0.000182 M, kcat 4.9 s^-1

Reaction: H2O + Ala-4-methylcoumaryl-7-amide <-> L-Alanine + 7-Amino-4-methylcoumarin (SABIO-RK)